GZMH (Homo sapiens): relations recorded in Comparative Toxicogenomics Database

GZMH is affected by benzo[a]pyrene [PMID 27901495]; lipopolysaccharide [PMID 18192897]; nickel atom [PMID 24768652, 25583101]; sodium arsenite [PMID 25879800]; valproic acid [PMID 29154799].